Caption: The induction of CKD, caused by reduced renal mass, increased angiotensin II and aldosterone, and increased salt consumption, triggers endoplasmic reticulum (ER) stress and activation of the unfolded protein response (UPR). This amplifies TDAG51 expression in the kidney. The elevated levels of TDAG51 triggers a pro-apoptotic signaling pathway and a pro-fibrotic signaling pathway. In the pro-apoptotic pathway, TDAG51 induces expression of CHOP, which activates pro-apoptotic genes and, eventually, programmed cell death. In the pro-fibrotic pathway, TDAG51 increases expression of TGF-β receptor 1, which leads to the splicing of XBP1. Spliced XBP1 leads to the activation of pro-fibrotic genes, and the development of renal interstitial fibrosis.
Paper: TDAG51 induces renal interstitial fibrosis through modulation of TGF-β receptor 1 in chronic kidney disease. Rachel E. Carlisle, et al. Cell Death Dis. 2021 Oct;12(10):921. PMC8501078, F7
Pathway figure: TDAG51 mediated apoptosis (CHOP pathway) and fibrosis (TGFB receptor 1 and sXBP1 pathway)
